thiol:oxygen oxidoreductase
KEGG reaction R00057

Equation
Oxygen + 2 R'C(R)SH <=> R'C(R)S-S(R)CR' + Hydrogen peroxide

Compounds
- Oxygen (C00007, O2)
- Hydrogen peroxide (C00027, H2O2)
- R'C(R)SH (C01525, CH2SR2)
- R'C(R)S-S(R)CR' (C02318, C2H2S2R4)

Substrate-product pairs
- R'C(R)SH / R'C(R)S-S(R)CR' (RC00946)
- Oxygen / Hydrogen peroxide (RC02755)

Enzymes
- thiol oxidase (EC 1.8.3.2)

Cross-references
- RHEA: 17360
